Organism: Mycobacterium bovis (strain ATCC BAA-935 / AF2122/97)

Member: Pup--protein ligase, gene pafA (BQ2027_MB2124C), UniProt P64944, EC 6.3.1.19
  ATP + [prokaryotic ubiquitin-like protein]-L-glutamate + [protein]-L-lysine = ADP + phosphate + N(6)-([prokaryotic ubiquitin-like protein]-gamma-L-glutamyl)-[protein]-L-lysine.
  Function: Catalyzes the covalent attachment of the prokaryotic ubiquitin-like protein modifier Pup to the proteasomal substrate proteins, thereby targeting them for proteasomal degradation. This tagging system is termed pupylation. The ligation reaction involves the side-chain carboxylate of the C-terminal glutamate of Pup and the side-chain amino group of a substrate lysine.
  Evidence for the pathway: by sequence model

Pathway: protein pupylation (protein modification) in Mycobacterium bovis (strain ATCC BAA-935 / AF2122/97).
